MNXR101647: Mannosyl-oligosaccharide 1,2-alpha-mannosidase, Golgi apparatus

Reaction: D-mannose (MNXM1364107) + (alpha-D-mannosyl)6-beta-D-mannosyl-diacetylchitobiosyl-L-asparagine (protein) (MNXM9450) = (alpha-D-mannosyl)7-beta-D-mannosyl-diacetylchitobiosyl-L-asparagine, isoform B (protein) (MNXM6539) + H2O (WATER)
Not balanced or not checked.
Compounds:
- D-mannose (MNXM1364107; chebi:4208), C6H12O6, charge 0, SMILES OC[C@H]1OC(O)[C@@H](O)[C@@H](O)[C@@H]1O
- (alpha-D-mannosyl)6-beta-D-mannosyl-diacetylchitobiosyl-L-asparagine (protein) (MNXM9450; biggM:m6masnB1)
- (alpha-D-mannosyl)7-beta-D-mannosyl-diacetylchitobiosyl-L-asparagine, isoform B (protein) (MNXM6539; biggM:m7masnB)
- H2O (WATER; mnx:WATER), H2O, charge 0, SMILES [H]O[H]

The same reaction in each source database:
- BiGG MM7B1g (Mannosyl-oligosaccharide 1,2-alpha-mannosidase, Golgi apparatus): (alpha-D-mannosyl)6-beta-D-mannosyl-diacetylchitobiosyl-L-asparagine (protein) + D-Mannose = H2O H2O + (alpha-D-mannosyl)7-beta-D-mannosyl-diacetylchitobiosyl-L-asparagine, isoform B (protein)
